Csnk2a1: innate immunity interactions
Curated in InnateDB. Organism: Mus musculus.

Complex of 4 interactors (physical association). anti bait coimmunoprecipitation, brain, PMID 17174095
Complex of 4 interactors (physical interaction). anti tag coimmunoprecipitation, fibroblast, PMID 17174095
Complex of 6 interactors (physical association). anti tag coimmunoprecipitation, fibroblast, PMID 17174095
PRKCZ physically interacts with Csnk2a1 (physical interaction). anti tag coimmunoprecipitation, fibroblast, embryonic fibroblast cell line, PMID 10764587
Phosphorylation of SP1 by Csnk2a1 (phosphorylation reaction; Csnk2a1 as enzyme, SP1 as enzyme target). protein kinase assay, PMID 18793716
Sp1 interacts with Csnk2a1 (physical association). coimmunoprecipitation, macrophage, ascites, PMID 18793716
Sp3 interacts with Csnk2a1 (physical association). coimmunoprecipitation, macrophage, ascites, PMID 18793716